Dll4 (MGI:MGI:1859388)
GO-CAM causal activity model. Organism: Mus musculus.

Annotated activities:
- Dll4 has Notch binding; input Notch4 [physical interaction: PMID 20947685]
- Dll4 has Notch binding [direct assay: PMID 10837024]
- Dll4 acts causally upstream of or within angiogenesis [mutant phenotype: PMID 15466160]
- Dll4 acts causally upstream of or within Notch signaling pathway [direct assay: PMID 24667410]
- Dll4 acts causally upstream of or within negative regulation of blood vessel endothelial cell migration [direct assay: PMID 18559979]
- Dll4 acts causally upstream of or within regulation of neurogenesis [mutant phenotype: PMID 19389377]
- Dll4 has protein binding; input Mib1 [physical interaction: PMID 16000382]
Other statements:
- Dll4 (located in plasma membrane) [sequence similarity: PMID 10837024]